N-chlorotaurine
Mus musculus, Comparative Toxicogenomics Database, MeSH C043410

N-chlorotaurine results in increased expression of:
- Hmox1 (PMID 18157587)

N-chlorotaurine results in increased expression of protein:
- Hmox1 (PMID 15309569)

N-chlorotaurine results in decreased expression of protein:
- Nos2 (PMID 15309569)

Interactions in context:
- [chromium mesoporphyrin results in decreased activity of HMOX1 protein] inhibits the reaction [N-chlorotaurine results in decreased abundance of Dinoprostone] (PMID 18157587)
- [Lipopolysaccharides co-treated with N-chlorotaurine] results in increased expression of HMOX1 protein (PMID 15309569)
- N-chlorotaurine inhibits the reaction [Lipopolysaccharides results in increased secretion of IL10 protein] (PMID 15723204)
- N-chlorotaurine inhibits the reaction [Lipopolysaccharides results in increased secretion of IL12B protein] (PMID 15723204)
- N-chlorotaurine inhibits the reaction [Lipopolysaccharides results in increased secretion of IL6 protein] (PMID 15723204)
- N-chlorotaurine inhibits the reaction [Lipopolysaccharides results in increased secretion of TNF protein] (PMID 15723204)
